Organism: Homo sapiens
EC: 6.3.2.41, 6.3.2.42
General function: Involved in catalytic activity
Specific function: Catalyzes the synthesis of N-acetylaspartyl-glutamate (NAAG).
Domains: RimK (PF08443)

Associated metabolites
Manganese; Adenosine triphosphate; N-Acetyl-L-aspartic acid; L-Glutamic acid; ADP; Phosphate

Gene Ontology
Biological process: cellular protein modification process
Cellular component: cytoplasm
Function: catalytic activity; atp binding; adenyl ribonucleotide binding; adenyl nucleotide binding; binding; purine nucleoside binding; nucleoside binding
Molecular function: metal ion binding; ATP binding; N-acetyl-L-aspartate-L-glutamate ligase activity; acid-amino acid ligase activity
Process: protein modification process; macromolecule modification; macromolecule metabolic process; metabolic process

References
PMID 15489334, PMID 16710414

Protein: N-acetylaspartyl-glutamate synthetase A (gene RIMKLA, UniProt Q8IXN7, HMDBP08853, locus 1p34.2); also called NAAG synthetase A, NAAGS, Ribosomal protein S6 modification-like protein A